Keratinocyte development enabled by mvda Drer
Organism: Danio rerio
Type: Gene Ontology causal activity model

Activities:
1. activity of mvda [PMID 34051853]
   is causally upstream of or within keratinocyte development [PMID 34051853]

2. activity of mvda [PMID 34051853]
   is causally upstream of or within regulation of angiogenesis [PMID 34051853]

Gene products: mvda